A KEGG ortholog group

Functional classification
  KEGG Orthology (KO) > Brite Hierarchies > Protein families: signaling and cellular processes > Prokaryotic defense system
  Prokaryotic defense system > Toxin-antitoxin system (TA system) > Type II TA system > VapC-VapB

This ortholog is antitoxin VapB13.
KEGG ortholog K28264
Symbol: vapB13

Genes in model organisms
  Mycobacterium tuberculosis H37Rv: vapB13

References
  Pandey DP and Gerdes K. Toxin-antitoxin loci are highly abundant in free-living but lost from host-associated prokaryotes. Nucleic Acids Res 33:966-76 (2005) doi:10.1093/nar/gki201
